Pathway figure: PermaPhosSer: autonomous synthesis of functional, permanently phosphorylated proteins
Paper: PermaPhosSer: autonomous synthesis of functional, permanently phosphorylated proteins. Phillip Zhu, et al. bioRxiv. 2021 Dec 14:2021.10.22.465468. PMC8687462, F1

Caption: Mimics and biosynthesis of phosphoserine. (A) Phosphoserine and its mimics can be incorporated into proteins via a variety of techniques. Autonomous incorporation implies the free amino can be biosynthesized by the expression host and then incorporated into proteins during translation. Other mimics such as nhpSer, F2-nhpSer and pCys have previously only been installed using the indicated chemical biology approaches. (B) Phosphoserine is a biosynthetic intermediate of serine. (C) This pathway can be altered for GCE purposes to elevate (for pSer GCE) or eliminate (for nhpSer GCE) intracellular concentrations of the free phosphoserine amino acid.
